BMX
Type: protein
Organism: Homo sapiens
Identifier: P51813
Protein name: Cytoplasmic tyrosine-protein kinase BMX

Curated causal relations that act on it:
- BTK (Tyrosine-protein kinase BTK) up-regulates BMX by phosphorylation at Tyr224 (DSNSKKIyGSQPNFN), Tyr216 (SSTSLAQyDSNSKKI).
  Evidence (PMID 12573241; Homo sapiens): Tec family protein tyrosine kinases (tfks) play a central role in hematopoietic cellular signaling. Initial activation takes place through specific tyrosine phosphorylation situated in the activation loop. Further activation occurs within the sh3 domain via a transphosphorylation mechanism. For bmx, we obtained two phosphorylated sites, y215 and y223 (fig. 6c). The bmx-y215 is a conserved tyrosine, which is homologous to btk-y223 and itk-y180
  Evidence (PMID 12573241; Homo sapiens): Tec family protein tyrosine kinases (tfks) play a central role in hematopoietic cellular signaling. Initial activation takes place through specific tyrosine phosphorylation situated in the activation loop. Further activation occurs within the sh3 domain via a transphosphorylation mechanism.
- ITK (Tyrosine-protein kinase ITK/TSK) up-regulates the activity of BMX by phosphorylation at Tyr224 (DSNSKKIyGSQPNFN), Tyr216 (SSTSLAQyDSNSKKI).
  Evidence (PMID 12573241; in vitro): Itk phosphorylated Bmx-SH3 to a low extent. pY positions correspond to the residues Y215 and Y223 in Bmx. Tec family protein tyrosine kinases (TFKs) play a central role in hematopoietic cellular signaling. Initial activation takes place through specific tyrosine phosphorylation situated in the activation loop.
- SRC (Proto-oncogene tyrosine-protein kinase Src) up-regulates BMX by phosphorylation at Tyr566 (RYVLDDQyVSSVGTK).
  Evidence (PMID 10688651; Homo sapiens): Coexpression of v-src and etk led to a transphosphorylation on tyrosine 566 of etk and subsequent autophosphorylation. These events correlated with a substantial increase in the kinase activity of etk.
- TEC (Tyrosine-protein kinase Tec) up-regulates BMX by phosphorylation at Tyr224 (DSNSKKIyGSQPNFN).
  Evidence (PMID 12573241; Homo sapiens): Tec family protein tyrosine kinases (tfks) play a central role in hematopoietic cellular signaling. Initial activation takes place through specific tyrosine phosphorylation situated in the activation loop. Further activation occurs within the sh3 domain via a transphosphorylation mechanism. For bmx, we obtained two phosphorylated sites, y215 and y223 (fig. 6c). The bmx-y215 is a conserved tyrosine, which is homologous to btk-y223 and itk-y180
- TEC (Tyrosine-protein kinase Tec) up-regulates the activity of BMX by phosphorylation at Tyr216 (SSTSLAQyDSNSKKI).
  Evidence (PMID 12573241; Homo sapiens, MOLT-4 cell): Tec family protein tyrosine kinases (TFKs) play a central role in hematopoietic cellular signaling. Initial activation takes place through specific tyrosine phosphorylation situated in the activation loop.The major phosphorylation sites were identified as conserved tyrosines, for Itk Y180 and for Bmx Y215, both sites being homologous to the Y223 site in Btk
- 9-(1-Methyl-4-pyrazolyl)-1-[1-(1-oxoprop-2-enyl)-2,3-dihydroindol-6-yl]-2-benzo[h][1,6]naphthyridinone (chemical) down-regulates the activity of BMX by chemical inhibition.
  Evidence (PMID 24556163; in vitro): This analysis revealed that QL47 also potently inhibits BMX with an IC50 of 6.7 nM but impressively displays more than 100-fold selectivity against EGFR, HER2, JAK3, BLK, TEC, and ITK that possess an equivalently placed cysteine
- PTPRG (Receptor-type tyrosine-protein phosphatase gamma) down-regulates the activity of BMX by dephosphorylation at Tyr40 (LTKTNLSyYEYDKMK).
  Evidence (PMID 25624455; in vitro): PTPRG activation by the P1-WD peptide affected the tyrosine phosphorylation of several signaling molecules. Data analysis identified 31 molecules whose phosphorylation was modified in a statistically significant manner (Table I). inhibition of ABL1, BMX, BTK, DAB1, ITGB1, JAK2, KDR, KIT, LIMK1, MET, PDGFRB, SHC1, and VCL correlates with tyrosine dephosphorylation. In contrast, SRC inhibition correlates with hyperphosphorylation of the inhibitory Tyr530 residue and with dephosphorylation of the activatory Tyr419. Moreover, CDK2 and CTTN inhibition correlates with a hyperphosphorylation of the inhibitory Tyr15 and Tyr470, respectively. In contrast, a subgroup of 13 proteins, including BLNK, DOK2, ERBB2, GRIN2B, INSR, PDGFRA, PRKCD, PXN, STAT1, STAT2, STAT3, STAT5A, and ZAP70, appears to be activated by PTPRG activity.